Pathway figure: Ribosomal Protein S6: A Potential Therapeutic Target against Cancer?
Paper: Ribosomal Protein S6: A Potential Therapeutic Target against Cancer?. Yong Weon Yi, et al. Int J Mol Sci. 2022 Jan;23(1):48. PMC8744729, F2
Text mining of the figure suggests these Homo sapiens genes: PLCG1, ABL1, PLK1, GSK3B, STK33, EIF2A, VHL, HAP1, RPL11, CDH1, MDM2, PDCD4, RB1CC1, AR, CDK5, EIF3B, EIF3C, PDK1, TSC2, TSC1, RHEB, RPS6, CDK2, CDK4, CDK6, PCNA, PTEN, PIM2, MYC, MAP4K3, DRAM1, DDIT4, CDH2, SOX2, JAK2, STAT3, GRPR, AKR1C1, AKR1C2, AKR1B10, PLD2, PLD1, ULK1, SIRT1, CAB39, LCMT1, ATIC, PPM1D, ATM
Text mining of the figure suggests these Mus musculus genes: Plcg1, Abl1, ras, Plk1, Gsk3b, Stk33, Eif2a, Vhl, Hap1, Rpl11, Cdh1, Mdm2, Pdcd4, Rb1cc1, Ar, Cdk5, Eif3b, Eif3c, Pdk1, Tsc2, Tsc1, Rheb, Rps6, Cdk2, Cdk4, Cdk6, Pcna, Pten, Pim2, Myc, Map4k3, Dram1, Ddit4, Cdh2, Sox2, Hif1a, Jak2, Stat3, Grpr, Akr1b10, Pld2, Pld1, Rptor, Ulk1, Sirt1, Cab39, Lcmt1, Atic, Ppm1d, Atm

Caption: Schematic diagram of the RPS6 regulatory pathway. Arrows indicate unidirectional regulation.
